Relations of Homo sapiens ACYP1 in Comparative Toxicogenomics Database, through Pathway Commons
This database curates links between chemicals and genes. Its gene-to-gene pairs are inferred by rule, often only because both genes are linked to the same chemical, so the cited papers may not show a direct effect.

ACYP1 has its state changed by ADIPOQ [PMID 19081562, 27156127]; AKR1C3 [PMID 19010312, 20036328, 27156127]; BMP15 [PMID 22366471, 27156127]; BMP2 [PMID 23313114, 27156127]; CGA [PMID 19501113, 20378682, 22451503, 27156127]; CGB3 [PMID 8263139, 18191855, 19368227, 20130263, 22429990, 22461451 and 2 more]; CGB5 [PMID 8263139, 18191855, 19368227, 20130263, 22429990, 22461451 and 2 more]; CGB8 [PMID 8263139, 18191855, 19368227, 20130263, 22429990, 22461451 and 2 more]; COMT [PMID 15288375, 27156127]; CYP19A1 [PMID 9435150, 16024248, 16030167, 16054388, 16569475, 21259292 and 4 more]; CYP1A1 [PMID 27156127, 31374317]; CYP2C19 [PMID 9714305, 27156127]; ESR1 [PMID 16061840, 27156127]; ESRRA [PMID 20351196, 27156127]; FGF8 [PMID 27156127]; FGF9 [PMID 22798350, 27156127]; FSHB [PMID 8263139, 17028438, 18535249, 19081562, 19501113, 22067323 and 12 more]; GDF9 [PMID 22366471, 27156127]; HSD17B1 [PMID 16054388, 18855374, 27156127]; HSD17B12 [PMID 16166196, 17280614, 17641292, 27156127]; HSD17B2 [PMID 16054388, 27156127]; HSD17B4 [PMID 16054388, 27156127]; HSD17B7 [PMID 16054388, 27156127]; IGF1 [PMID 17656051, 19081562, 21239528, 21315524, 22798350, 23152920 and 2 more]; IGF2 [PMID 24055520, 27156127].
ACYP1 has its state changed by LHB [PMID 8263139, 19394185, 23433069, 27156127]; NAMPT [PMID 23315983, 27156127]; PRL [PMID 2943108, 12650681, 27156127]; SULT1E1 [PMID 27156127]; TGFB1 [PMID 18635743, 27156127]; TNF [PMID 16030167, 27156127].
ACYP1 is affected by 17beta-estradiol [PMID 22574217, 27156127]; 2-palmitoylglycerol [PMID 37199045]; Arsenic Trioxide [PMID 26705709]; CGP 52608 [PMID 28238834]; Enterolactone [PMID 19167446]; Resveratrol [PMID 19167446, 23557933]; aflatoxin B1 [PMID 20106945]; all-trans-retinoic acid [PMID 33167477]; amiodarone [PMID 19774075]; benzo[a]pyrene [PMID 27901495, 32234424]; bisphenol A [PMID 37567409]; carbamazepine [PMID 25979313]; cobalt dichloride [PMID 19376846]; copper(II) sulfate [PMID 19549813]; coumestrol [PMID 19167446]; crocidolite asbestos [PMID 29523930]; cyclosporin A [PMID 20106945, 21632981, 25562108]; ethyl methanesulfonate [PMID 23649840]; hydrogen peroxide [PMID 20044591]; ivermectin [PMID 32959892]; lead(0) [PMID 28903495]; leflunomide [PMID 28988120]; methyl methanesulfonate [PMID 23649840]; naphthoquinone [PMID 23811387]; quercetin [PMID 21632981].
ACYP1 is affected by resorcinol [PMID 22623647]; sodium arsenite [PMID 28595984, 34032870]; sunitinib [PMID 31533062]; temozolomide [PMID 31758290]; tert-butyl hydroperoxide [PMID 15336504]; valproic acid [PMID 23179753, 25979313, 29154799].
ACYP1 is in a complex with ESR1; RORA.